# Demerecviridae DNA polymerase
KEGG ortholog K21314
Symbol: pol
EC: 2.7.7.7

Functional classification
- KEGG Orthology (KO) > Brite Hierarchies > Viral protein families > Viral proteins
- Enzymes > 2. Transferases > 2.7  Transferring phosphorus-containing groups > 2.7.7  Nucleotidyltransferases > 2.7.7.7  DNA-directed DNA polymerase
- Viral proteins > dsDNA viruses (phages) > Escherichia phage
- DNA polymerases [br01612.html] > DNA polymerases in prokaryotes, eukaryotes and viruses

Cross-references
- GO: 0003887

References
- Andraos N et al. The highly processive DNA polymerase of bacteriophage T5. Role of the unique N and C termini. J Biol Chem 279:50609-18 (2004) doi:10.1074/jbc.M408428200
